Reaction: ATP + 4'-Phosphopantetheine <-> Diphosphate + Dephospho-CoA (SABIO-RK)

Arabidopsis thaliana: pantetheine-phosphate adenylyltransferase (EC 2.7.7.3), COAD (Q9ZPV8). Source: The coenzyme a biosynthetic enzyme phosphopantetheine adenylyltransferase plays a crucial role in plant growth, salt/osmotic stress resistance, and seed lipid storage (PMID 18621975).
  - Dephospho-CoA + Diphosphate => 4'-Phosphopantetheine + ATP; tissue seedling; recombinant; pH 8, 25 °C; kcat 3.4 ± 0.2 s^-1, concentration(unknown compound) 4e-08 M, Vmax 5.667e-06 ± 3.333e-07 mol s^-1 g^-1, concentration(Diphosphate) 0.002 M, Km(Dephospho-CoA) 3.7e-05 ± 2.1e-06 M, concentration(Dephospho-CoA) 0 to 0.0001 M
  - Dephospho-CoA + Diphosphate => ATP + 4'-Phosphopantetheine; tissue seedling; inhibited by Coenzyme A; IC50(CoA) 3.86e-05 ± 1.9e-06 M, concentration(CoA) 2e-05 to 8e-05 M, concentration(Diphosphate) 0.002 M, concentration(Dephospho-CoA) 0.0001 M
Escherichia coli: pantetheine-phosphate adenylyltransferase (EC 2.7.7.3). Source: The antibiotic activity of N-pentylpantothenamide results from its conversion to ethyldethia-coenzyme a, a coenzyme a antimetabolite (PMID 12372838).
  - 4'-Phosphopantetheine + ATP => Diphosphate + Dephospho-CoA; rate law Michaelis-Menten; recombinant; pH 7.6, 25 °C; kcat/Km(4'-Phosphopantetheine) 1.02e+05 ± 2.9e+04 M^-1 s^-1, Km(4'-Phosphopantetheine) 0.000119 ± 3e-05 M, concentration(ATP) 0.0015 M, concentration(unknown compound) 0.01 mg/ml, kcat 12.3 ± 1.5 s^-1, concentration(4'-Phosphopantetheine) 1e-05 to 0.00025 M
Homo sapiens: pantetheine-phosphate adenylyltransferase (EC 2.7.7.3).
  - Diphosphate + Dephospho-CoA => ATP + 4'-Phosphopantetheine; recombinant; pH 8, 25 °C; Vmax 0.0001292 ± 2.5e-06 katal g^-1, Km(Diphosphate) 0.000272 ± 6.5e-05 M, Km(Dephospho-CoA) 1.47e-05 ± 1.2e-06 M, concentration(Dephospho-CoA) 0 to 0.0001 M, concentration(Diphosphate) 0 to 0.002 M
Homo sapiens: pantetheine-phosphate adenylyltransferase (EC 2.7.7.3), COASY (Q13057). Source: Complete reconstitution of the human coenzyme A biosynthetic pathway via comparative genomics (PMID 11923312).
  - 4'-Phosphopantetheine + ATP => Diphosphate + Dephospho-CoA; rate law Michaelis-Menten; recombinant; pH 8, 37 °C; kcat/Km(4'-Phosphopantetheine) 1.8e+06 ± 3e+05 M^-1 s^-1, concentration(ATP) 0.005 M, Km(4'-Phosphopantetheine) 7.6e-06 ± 1.3e-06 M, concentration(4'-Phosphopantetheine) 5e-06 to 0.0005 M, kcat 13.5 ± 0.38 s^-1
  - ATP + 4'-Phosphopantetheine => Dephospho-CoA + Diphosphate; rate law Michaelis-Menten; recombinant; pH 8, 37 °C; kcat/Km(ATP) 7.1e+04 ± 1.5e+04 M^-1 s^-1, concentration(ATP) 0 to 0.005 M, kcat 10.3 ± 0.7 s^-1, Km(ATP) 0.000145 ± 2.98e-05 M, concentration(4'-Phosphopantetheine) 0.1 M
  - Diphosphate + Dephospho-CoA => ATP + 4'-Phosphopantetheine; rate law Michaelis-Menten; recombinant; pH 8, 37 °C; concentration(Diphosphate) 0.002 M, Km(Dephospho-CoA) 4.13e-05 ± 3.6e-06 M, concentration(Dephospho-CoA) 5e-06 to 0.0005 M, kcat/Km(Dephospho-CoA) 6.4e+05 ± 6e+04 M^-1 s^-1, kcat 26.4 ± 0.86 s^-1
  - Dephospho-CoA + Diphosphate => 4'-Phosphopantetheine + ATP; rate law Michaelis-Menten; recombinant; pH 8, 37 °C; concentration(Dephospho-CoA) 0.1 M, concentration(Diphosphate) 0 to 0.002 M, kcat 26.5 ± 1.76 s^-1, kcat/Km(Diphosphate) 3.4e+04 ± 6000 M^-1 s^-1, Km(Diphosphate) 0.000769 ± 0.000116 M
Rattus norvegicus: pantetheine-phosphate adenylyltransferase (EC 2.7.7.3). Source: Mitochondrial pantetheinephosphate adenylyltransferase and dephospho-CoA kinase (PMID 6299733).
  - 4'-Phosphopantetheine + ATP => Diphosphate + Dephospho-CoA; tissue liver; cofactor Mg2+; pH 8.5, 30 °C; Km(4'-Phosphopantetheine) 1.5e-05 M, concentration(ATP) 0 to 0.002 M, Km(Mg2+) 0.0005 M, concentration(Mg2+) 0 to 0.002 M, Km(ATP) 0.0003 M
  - ATP + 4'-Phosphopantetheine => Dephospho-CoA + Diphosphate; tissue liver; cofactor Mg2+; concentration(ATP) 0.002 M, concentration(Mg2+) 0.002 M, IC50(Dephospho-CoA) 2e-05 M
Sus scrofa: pantetheine-phosphate adenylyltransferase (EC 2.7.7.3).
  - Dephospho-CoA + Diphosphate => ATP + 4'-Phosphopantetheine; pH 8, 25 °C; concentration(Dephospho-CoA) 0 to 0.0001 M, Km(Dephospho-CoA) 1.11e-05 ± 2.2e-06 M, concentration(Diphosphate) 0 to 0.002 M, Vmax 0.0001355 ± 1.433e-05 katal g^-1, Km(Diphosphate) 0.00019 ± 4e-05 M